Pathway: pyridoxine 5'-phosphate biosynthesis
Organism: Salinibacter ruber (strain DSM 13855 / M31)

Class: Cofactor biosynthesis

Sub-pathway: pyridoxine 5'-phosphate from D-erythrose 4-phosphate
Step 2 of 5: Erythronate-4-phosphate dehydrogenase, gene pdxB (SRU_2082), UniProt Q2S0U3, EC 1.1.1.290
  4-phospho-D-erythronate + NAD(+) = (R)-3-hydroxy-2-oxo-4-phosphooxybutanoate + NADH + H(+) [RHEA:18829]
  Location: Cytoplasm
  Evidence for the pathway: by sequence model
Step 5 of 5: Pyridoxine 5'-phosphate synthase, gene pdxJ (SRU_2080), UniProt Q2S0U5, EC 2.6.99.2
  3-amino-2-oxopropyl phosphate + 1-deoxy-D-xylulose 5-phosphate = pyridoxine 5'-phosphate + phosphate + 2 H2O + H(+) [RHEA:15265]
  Location: Cytoplasm
  Evidence for the pathway: by sequence model
